Pathway: L-asparagine biosynthesis
Organism: Yersinia pestis bv. Antiqua (strain Nepal516)

Class: Amino-acid biosynthesis

Sub-pathway: L-asparagine from L-aspartate (ammonia route)
Step 1 of 1: Aspartate--ammonia ligase, gene asnA (YPN_0003), UniProt Q1CNU4, EC 6.3.1.1
  L-aspartate + NH4(+) + ATP = L-asparagine + AMP + diphosphate + H(+) [RHEA:11372]
  Location: Cytoplasm
  Evidence for the pathway: by sequence model
